Relations of Homo sapiens IFT88 in Comparative Toxicogenomics Database, through Pathway Commons

IFT88 is affected by (-)-epigallocatechin 3-gallate [PMID 22079256]; 17beta-estradiol [PMID 23019147]; 3,3',4,4'-tetrachlorobiphenyl [PMID 20638727]; Arsenic [PMID 25304211]; Resveratrol [PMID 23557933]; all-trans-retinoic acid [PMID 23724009]; aristolochic acid A [PMID 33212167]; atrazine [PMID 22378314]; benzo[a]pyrene [PMID 20106945, 27901495]; copper(II) sulfate [PMID 19549813]; crocidolite asbestos [PMID 25351596]; cyclosporin A [PMID 27989131]; dicrotophos [PMID 28302478]; hydrogen peroxide [PMID 18951874]; methyl methanesulfonate [PMID 23649840]; methylmercury chloride [PMID 23458150, 28001369]; nickel sulfate [PMID 22714537]; paracetamol [PMID 21420995]; potassium chromate [PMID 22079256]; sunitinib [PMID 31533062]; theophylline [PMID 18951874]; urethane [PMID 28818685]; valproic acid [PMID 23179753, 25979313, 29154799].